ALDH3A2, aldehyde dehydrogenase 3 family, member A2 (Homo sapiens)
============================================================

Lipid-related gene in the LIPID MAPS Proteome Database (LMP000042). Gene ID 224. UniProt P51648.

Synonyms: ALDH10; FALDH; SLS
Map Location: 17p11.2
EC Number: 1.2.1.3
Summary: Aldehyde dehydrogenase isozymes are thought to play a major role in the detoxification of aldehydes generated by alcohol metabolism and lipid peroxidation. This gene product catalyzes the oxidation of long-chain aliphatic aldehydes to fatty acid. Mutations in the gene cause Sjogren-Larsson syndrome. Alternatively spliced transcript variants encoding different isoforms have been found for this gene. [provided by RefSeq, Jul 2008]
Catalytic Activity: An aldehyde + NAD(+) + H(2)O = a carboxylate + NADH.
Disease: Sjoegren-Larsson syndrome (SLS) [MIM
Function: Catalyzes the oxidation of long-chain aliphatic aldehydes to fatty acids. Active on a variety of saturated and unsaturated aliphatic aldehydes between 6 and 24 carbons in length. Responsible for conversion of the sphingosine 1-phosphate (S1P) degradation product hexadecenal to hexadecenoic acid.
Similarity: Belongs to the aldehyde dehydrogenase family.
Subcellular Location: Endoplasmic reticulum membrane; Single-pass membrane protein; Cytoplasmic side.
KEGG pathways: Glycolysis / Gluconeogenesis
BioCyc pathways: fatty acid alpha-oxidation III; noradrenaline and adrenaline degradation; serotonin degradation
GO function: aldehyde dehydrogenase (NAD) activity (IDA); aldehyde dehydrogenase [NAD(P)+] activity (IEA); long-chain-alcohol oxidase activity (IDA); long-chain-aldehyde dehydrogenase activity (IDA); medium-chain-aldehyde dehydrogenase activity (IDA)
GO process: cellular aldehyde metabolic process (IDA); central nervous system development (IMP); epidermis development (IMP); oxidation-reduction process (IDA); peripheral nervous system development (IMP); phytol metabolic process (IMP); sesquiterpenoid metabolic process (IDA)
GO component: endoplasmic reticulum (IEA); extracellular vesicular exosome (IDA); integral component of membrane (IEA); intracellular membrane-bounded organelle (IDA); mitochondrial inner membrane (IEA); peroxisome (IDA)
Domains: Aldehyde dehydrogenase N-terminal domain; Aldehyde dehydrogenase NAD(P)-dependent; Aldehyde dehydrogenase domain; Aldehyde dehydrogenase, C-terminal; Aldehyde dehydrogenase, cysteine active site; Aldehyde dehydrogenase, glutamic acid active site; Aldehyde/histidinol dehydrogenase